Mirc35hg Malat1 9230102O04Rik PMID:28819115
GO-CAM causal activity model. Organism: Mus musculus.

Activities:
1. activity of Mirc35hg [direct assay: PMID 28819115]
   occurs in: basal dendrite [PMID 28819115]; cochlea [PMID 28819115]

2. activity of Malat1 [direct assay: PMID 28819115]
   occurs in: basal dendrite [PMID 28819115]; cochlea [PMID 28819115]

3. activity of Gata3un [direct assay: PMID 28819115]
   occurs in: basal dendrite [PMID 28819115]; cochlea [PMID 28819115]

Gene products: Gata3un, Malat1, Mirc35hg